Reaction: ATP + Cytarabine <-> ADP + 1-beta-D-Arabinofuranosylcytosine 5'-monophosphate (SABIO-RK)

Drosophila melanogaster: deoxynucleoside kinase (EC 2.7.1.145), dnk (Q9XZT6). Source: Four deoxynucleoside kinase activities from Drosophila melanogaster are contained within a single monomeric enzyme, a new multifunctional deoxynucleoside kinase (PMID 9461577).
  ATP + Cytarabine => 1-beta-D-Arabinofuranosylcytosine 5'-monophosphate + ADP; tissue Schneider S2 cell; rate law Michaelis-Menten; pH 8, 37 °C; kcat/Km(Cytarabine) 9.7e+05 M^-1 s^-1, Vmax 0.0009067 mol s^-1 g^-1, concentration(ATP) 0.0025 M, kcat 27 s^-1, concentration(Cytarabine) 1e-06 to 0.00042 M, Km(Cytarabine) 2.8e-05 M
Homo sapiens: deoxycytidine kinase (EC 2.7.1.74).
  ATP + Cytarabine => 1-beta-D-Arabinofuranosylcytosine 5'-monophosphate + ADP; rate law Michaelis-Menten; pH 7.5; concentration(ATP) 0.0025 M, Km(Cytarabine) 2e-05 M, Vmax 6.667e-06 mol s^-1 g^-1
  Cytarabine + ATP => ADP + 1-beta-D-Arabinofuranosylcytosine 5'-monophosphate; rate law Biphasic; pH 7.5, 37 °C; Vmax 3.056e-09 mol s^-1 g^-1, Km(ATP) 1e-05 M, concentration(ATP) 0.0005 to 0.01 M, concentration(Cytarabine) 1e-07 to 0.0002 M, Km(Cytarabine) 4e-05 M, Vmax 1.944e-09 mol s^-1 g^-1
Homo sapiens: deoxycytidine kinase (EC 2.7.1.74), TK2 (O00142). Source: Purification and characterization of deoxycytidine kinase from acute myeloid leukemia cell mitochondria (PMID 8399394).
  ATP + Cytarabine => ADP + 1-beta-D-Arabinofuranosylcytosine 5'-monophosphate; tissue acute myeloid leukemia cell; concentration(Enzyme) 0.003 mg/ml, concentration(ATP) 0.005 M, concentration(Cytosine-1-beta-D-arabinofuranoside) 0 to 4e-05 M, Vmax 8.333e-10 ± 1.667e-10 mol s^-1 g^-1
Homo sapiens: deoxycytidine kinase (EC 2.7.1.74), DCK (P27707). Source: Structure of human dCK suggests strategies to improve anticancer and antiviral therapy (PMID 12808445).
  ATP + Cytarabine => ADP + 1-beta-D-Arabinofuranosylcytosine 5'-monophosphate; rate law Random Bi Bi; recombinant; pH 7.5, 37 °C; kcat 0.26 s^-1, concentration(unknown compound) 4e-07 M, Km(Cytarabine) 1.55e-05 M, kcat/Km(Cytarabine) 1.68e+04 M^-1 s^-1, concentration(ATP) 0.001 M, concentration(Cytarabine) 1e-05 to 0.001 M
  ATP + Cytarabine => 1-beta-D-Arabinofuranosylcytosine 5'-monophosphate + ADP; kcat 1.73 s^-1, kcat/Km(Cytarabine) 1.7e+04 M^-1 s^-1, concentration(ATP) 0.001 M, concentration(Cytarabine) 1e-05 to 0.001 M, concentration(Enzyme) 4e-07 M, Km(Cytarabine) 0.000102 M
Homo sapiens: deoxycytidine kinase (EC 2.7.1.74), DCK (P27707). Source: Purification and characterization of deoxycytidine kinase from acute myeloid leukemia cell mitochondria (PMID 8399394).
  Cytarabine + ATP => ADP + 1-beta-D-Arabinofuranosylcytosine 5'-monophosphate; tissue acute myeloid leukemia cell; rate law Michaelis-Menten; pH 7.5, 37 °C; Km(Cytarabine) 7.1e-06 M, concentration(ATP) 0.005 M, concentration(Cytarabine) 0 to 4e-05 M, Vmax 2.667e-07 ± 2.833e-08 mol s^-1 g^-1, concentration(unknown compound) 0.002 mg/ml
Macaca fascicularis: deoxycytidine kinase (EC 2.7.1.74).
  Cytarabine + ATP => 1-beta-D-Arabinofuranosylcytosine 5'-monophosphate + ADP; rate law Michaelis-Menten; pH 7.5; concentration(ATP) 0.0025 M, Vmax 1.208e-08 mol s^-1 g^-1, Km(Cytarabine) 8e-06 M
Mus musculus: deoxycytidine kinase (EC 2.7.1.74).
  ATP + Cytarabine => 1-beta-D-Arabinofuranosylcytosine 5'-monophosphate + ADP; rate law Michaelis-Menten; pH 7.5; Vmax 6e-09 mol s^-1 g^-1, concentration(ATP) 0.0025 M, Km(Cytarabine) 3e-05 M